EC 2.4.2.17: ATP phosphoribosyltransferase (BRENDA) (part 1 of 3)
Reaction: 1-(5-phospho-beta-D-ribosyl)-ATP + diphosphate = ATP + 5-phospho-alpha-D-ribose 1-diphosphate
Class: Transferases > Glycosyltransferases > Pentosyltransferases
Synonyms: 1-(5-phospho-D-ribosyl)-ATP:pyrophosphate phospho-alpha-D-ribosyltransferase, adenosine triphosphate phosphoribosyltransferase, ATP phosphoribosyl transferase, ATP phosphoribosyl transferase complex, ATP phosphoribosyltransferase, ATP-phosphoribosyl transferase, ATP-phosphoribosyltransferase, ATP-PRT, ATP-PRT1, ATP-PRT2, ATP-PRTase, HisG, HisGL, N-1-(5'-phosphoribosyl)-ATP transferase, phosphoribosyl ATP synthetase, phosphoribosyl ATP:pyrophosphate phosphoribosyltransferase, phosphoribosyl-ATP pyrophosphorylase, phosphoribosyl-ATP:pyrophosphate-phosphoribosyl phosphotransferase, phosphoribosyladenosine triphosphate pyrophosphorylase, phosphoribosyladenosine triphosphate synthetase, phosphoribosyltransferase, adenosine triphosphate
BRENDA pathways: histidine metabolism
KEGG pathways: Biosynthesis of secondary metabolites; Histidine metabolism
MetaCyc pathways: L-histidine biosynthesis

Protein in Psychrobacter arcticus: hisG (Q4FQF7) [Alphey 2018, Stroek 2017, Fisher 2018]; hisG (Q4FQF7), hisZ (Q4FTX3) (subunits HisG and HisZ) [Fisher 2022]
Natural substrates and products in Psychrobacter arcticus: ATP + 5-phospho-alpha-D-ribose 1-diphosphate <=> N1-(5-phospho-beta-D-ribosyl)-ATP + diphosphate [Alphey 2018, Fisher 2018]; 1-(5-phospho-beta-D-ribosyl)-ATP + diphosphate <=> ATP + 5-phospho-alpha-D-ribose 1-diphosphate [Stroek 2017, Fisher 2022]; ATP + 5-phospho-alpha-D-ribose 1-diphosphate <=> 1-(5-phospho-beta-D-ribosyl)-ATP + diphosphate [Stroek 2017]; N1-(5-phospho-beta-D-ribosyl)-ATP + diphosphate <=> ATP + 5-phospho-alpha-D-ribose 1-diphosphate [Fisher 2018]
Substrates and products in Psychrobacter arcticus: ATP + 5-phospho-alpha-D-ribose 1-diphosphate <=> 1-(5-phospho-beta-D-ribosyl)-ATP + diphosphate [Fisher 2022]
Metals and ions in Psychrobacter arcticus: Mg2+ (dependent on) [Alphey 2018, Fisher 2022]; Mg2+ (dependent on, 10 mM used in assay conditions) [Stroek 2017]; Mg2+ (dependent on, 15 mM used in assay conditions) [Fisher 2018]; Mn2+ (replacement of Mg2+ by Mn2+ enhances catalysis by subunit HisGS but not by the holoenzyme) [Fisher 2018]
Inhibitors (-) in Psychrobacter arcticus: AMP [Alphey 2018, Stroek 2017]; L-histidine [Alphey 2018, Stroek 2017, Fisher 2022]; ADP (orthosteric inhibition) [Fisher 2018]; AMP (AMP is an inhibitor of subunit HisGS) [Fisher 2018]; L-histidine (in the presence of histidine, subunit HisZ mediates allosteric inhibition of the enzyme) [Fisher 2018]
IC50 in Psychrobacter arcticus: 0.079 mM for AMP (subunit HisGS, at 20°C, pH not specified in the publication) [Fisher 2018]
KM in Psychrobacter arcticus: 0.6 mM for 5-phospho-alpha-D-ribose 1-diphosphate (at pH 8.5 and 10°C) [Stroek 2017]; 0.6 mM for 5-phospho-alpha-D-ribose 1-diphosphate (at pH 8.5 and 20°C) [Stroek 2017]; 0.7 mM for 5-phospho-alpha-D-ribose 1-diphosphate (at pH 8.5 and 25°C) [Stroek 2017]; 0.7 mM for 5-phospho-alpha-D-ribose 1-diphosphate (at pH 8.5 and 15°C) [Stroek 2017]; 0.8 mM for 5-phospho-alpha-D-ribose 1-diphosphate (at pH 8.5 and 30°C) [Stroek 2017]; 1.2 mM for ATP (at pH 8.5 and 30°C) [Stroek 2017]; 1.7 mM for ATP (at pH 8.5 and 25°C) [Stroek 2017]; 1.8 mM for ATP (at pH 8.5 and 20°C) [Stroek 2017]; 2 mM for ATP (at pH 8.5 and 15°C) [Stroek 2017]; 2.1 mM for ATP (at pH 8.5 and 10°C) [Stroek 2017]; 0.37 mM for 5-phospho-alpha-D-ribose 1-diphosphate (mutant enzyme R56A, at pH 8.5 and 20°C) [Fisher 2022]; 0.4 mM for 5-phospho-alpha-D-ribose 1-diphosphate (mutant enzyme R56A/K57A, at pH 8.5 and 20°C) [Fisher 2022]; 0.41 mM for 5-phospho-alpha-D-ribose 1-diphosphate (mutant enzyme R32A, at pH 8.5 and 20°C) [Fisher 2022]; 0.44 mM for 5-phospho-alpha-D-ribose 1-diphosphate (wild type enzyme, at pH 8.5 and 20°C) [Fisher 2022]; 0.6 mM for 5-phospho-alpha-D-ribose 1-diphosphate (mutant enzyme C115S, at pH 8.5 and 20°C) [Fisher 2022]; 0.76 mM for ATP (wild type enzyme, at pH 8.5 and 20°C) [Fisher 2022]; 0.9 mM for ATP (mutant enzyme R56A, at pH 8.5 and 20°C) [Fisher 2022]; 1.5 mM for ATP (mutant enzyme R32A, at pH 8.5 and 20°C) [Fisher 2022]; 1.5 mM for ATP (mutant enzyme R56A/K57A, at pH 8.5 and 20°C) [Fisher 2022]; 2.8 mM for ATP (mutant enzyme C115S, at pH 8.5 and 20°C) [Fisher 2022]
kcat in Psychrobacter arcticus: 0.45 s-1 for ATP (at pH 8.5 and 10°C) [Stroek 2017]; 0.45 s-1 for 5-phospho-alpha-D-ribose 1-diphosphate (at pH 8.5 and 10°C) [Stroek 2017]; 0.64 s-1 for ATP (at pH 8.5 and 15°C) [Stroek 2017]; 0.64 s-1 for 5-phospho-alpha-D-ribose 1-diphosphate (at pH 8.5 and 15°C) [Stroek 2017]; 0.94 s-1 for ATP (at pH 8.5 and 30°C) [Stroek 2017]; 0.94 s-1 for 5-phospho-alpha-D-ribose 1-diphosphate (at pH 8.5 and 30°C) [Stroek 2017]; 0.94 s-1 for ATP (at pH 8.5 and 20°C) [Stroek 2017]; 0.94 s-1 for 5-phospho-alpha-D-ribose 1-diphosphate (at pH 8.5 and 20°C) [Stroek 2017]; 1.16 s-1 for ATP (at pH 8.5 and 25°C) [Stroek 2017]; 1.16 s-1 for 5-phospho-alpha-D-ribose 1-diphosphate (at pH 8.5 and 25°C) [Stroek 2017]; 0.12 s-1 for 5-phospho-alpha-D-ribose 1-diphosphate (mutant enzyme R56A/K57A, at pH 8.5 and 20°C) [Fisher 2022]; 0.12 s-1 for ATP (mutant enzyme R56A/K57A, at pH 8.5 and 20°C) [Fisher 2022]; 0.35 s-1 for 5-phospho-alpha-D-ribose 1-diphosphate (mutant enzyme R56A, at pH 8.5 and 20°C) [Fisher 2022]; 0.35 s-1 for ATP (mutant enzyme R56A, at pH 8.5 and 20°C) [Fisher 2022]; 0.48 s-1 for 5-phospho-alpha-D-ribose 1-diphosphate (mutant enzyme R32A, at pH 8.5 and 20°C) [Fisher 2022]; 0.48 s-1 for ATP (mutant enzyme R32A, at pH 8.5 and 20°C) [Fisher 2022]; 0.93 s-1 for 5-phospho-alpha-D-ribose 1-diphosphate (mutant enzyme C115S, at pH 8.5 and 20°C) [Fisher 2022]; 0.93 s-1 for ATP (mutant enzyme C115S, at pH 8.5 and 20°C) [Fisher 2022]; 1.72 s-1 for 5-phospho-alpha-D-ribose 1-diphosphate (wild type enzyme, at pH 8.5 and 20°C) [Fisher 2022]; 1.72 s-1 for ATP (wild type enzyme, at pH 8.5 and 20°C) [Fisher 2022]
kcat/KM in Psychrobacter arcticus: 0.214 mM-1 s-1 for ATP (at pH 8.5 and 10°C) [Stroek 2017]; 0.32 mM-1 s-1 for ATP (at pH 8.5 and 15°C) [Stroek 2017]; 0.422 mM-1 s-1 for ATP (at pH 8.5 and 20°C) [Stroek 2017]; 0.682 mM-1 s-1 for ATP (at pH 8.5 and 25°C) [Stroek 2017]; 0.75 mM-1 s-1 for 5-phospho-alpha-D-ribose 1-diphosphate (at pH 8.5 and 10°C) [Stroek 2017]; 0.783 mM-1 s-1 for ATP (at pH 8.5 and 30°C) [Stroek 2017]; 0.915 mM-1 s-1 for 5-phospho-alpha-D-ribose 1-diphosphate (at pH 8.5 and 15°C) [Stroek 2017]; 1.175 mM-1 s-1 for 5-phospho-alpha-D-ribose 1-diphosphate (at pH 8.5 and 30°C) [Stroek 2017]; 1.266 mM-1 s-1 for 5-phospho-alpha-D-ribose 1-diphosphate (at pH 8.5 and 20°C) [Stroek 2017]; 1.657 mM-1 s-1 for 5-phospho-alpha-D-ribose 1-diphosphate (at pH 8.5 and 25°C) [Stroek 2017]
Function in Psychrobacter arcticus: metabolism (the enzyme catalyzes the first step of histidine biosynthesis and is controlled via a complex allosteric mechanism where the regulatory protein HisZ enhances catalysis by the catalytic protein HisGS while mediating allosteric inhibition by histidine) [Fisher 2022]
Variants in Psychrobacter arcticus: C115A (the mutant shows reduced activity compared to the wild type enzyme) [Fisher 2022]; C115S (the mutant shows 117fold reduced activity compared to the wild type enzyme) [Fisher 2022]; D179A (the mutant shows reduced activity compared to the wild type enzyme) [Fisher 2022]; D179N (the mutant shows reduced activity compared to the wild type enzyme) [Fisher 2022]; R32A (the mutant shows 25fold reduced activity compared to the wild type enzyme) [Fisher 2022]; R56A (the mutant shows 42fold reduced activity compared to the wild type enzyme. The active site HisGS mutant shows impaired reaction chemistry which can be allosterically restored by subunit HisZ. HisZ modulates Arg32 dynamics so that it can partially compensate for the absence of Arg56) [Fisher 2022]; R56A/K57A (the mutant shows 254fold reduced activity compared to the wild type enzyme) [Fisher 2022]
Subunits in Psychrobacter arcticus: heterooctamer (the enzyme consist of four catalytic subunits (HisGS) and four regulatory subunits (HisZ)) [Alphey 2018]; heterooctamer (4 * 40000 + 4 * 23000, subunits HisZ and HisGS, SDS-PAGE) [Stroek 2017]; heterooctamer (short-form ATP phosphoribosyltransferase is a hetero-octameric allosteric enzyme comprising four catalytic subunits (HisGS) and four regulatory subunits (HisZ)) [Fisher 2018]
Thermal stability in Psychrobacter arcticus: 38.9 °C (melting temperature for subunit HisZ) [Stroek 2017]; 42.9 °C (melting temperature for subunit HisGS) [Stroek 2017]
Crystal structure in Psychrobacter arcticus: holoenzyme and catalytic subunit HisGS in complexes with substrates (5-phospho-alpha-D-ribose 1-diphosphate, 5-phospho-alpha-D-ribose 1-diphosphate-ATP, 5-phospho-alpha-D-ribose 1-diphosphate-ADP), product (N1-(5-phospho-beta-D-ribosyl)-ATP) and inhibitor (AMP), hanging drop vapor diffusion method, using 10% (w/v) polyethylene glycol 3350, 0.1 M bicine pH 8.5, 50 mM MgCl2, 0.1 M KBr, and 4% (v/v) 1,6-hexanediol [Alphey 2018]; hanging drop vapor diffusion method, using 11% (w/v) PEG 3350, 0.1 M bicine (pH 8.5), 0.15 M SrCl2, 0.15 M KBr, and 2% (v/v) 1,6-hexanediol [Stroek 2017]; mutant enzyme R56A,vapor diffusion method [Fisher 2022]
Cloning in Psychrobacter arcticus: expressed in Escherichia coli C43(DE3) cells [Stroek 2017]
Purification in Psychrobacter arcticus: HisTrap column chromatography [Stroek 2017]
Names used in Psychrobacter arcticus: adenosine 5'-triphosphate phosphoribosyltransferase [Alphey 2018, Stroek 2017, Fisher 2018]; ATPPRT [Alphey 2018, Stroek 2017, Fisher 2018, Fisher 2022]; HisG [Alphey 2018, Stroek 2017]; HisGs (catalytic subunit) [Fisher 2022]; HisZ (regulatory subunit) [Fisher 2022]

Protein in Corynebacterium glutamicum: studied in [Mizukami 1994]; hisG (Q9Z472) [Zhang 2012, Kulis-Horn 2015]
Natural substrates and products in Corynebacterium glutamicum: ATP + 5-phospho-alpha-D-ribose 1-diphosphate -> diphosphate + N-1-(5'-phosphoribosyl)-ATP (first step in histidine biosynthesis) [Mizukami 1994]; 1-(5-phospho-beta-D-ribosyl)-ATP + diphosphate -> ATP + 5-phospho-alpha-D-ribose 1-diphosphate [Kulis-Horn 2015]
Substrates and products in Corynebacterium glutamicum: ATP + 5-phospho-alpha-D-ribose 1-diphosphate -> 1-(5-phospho-D-ribosyl)-ATP + diphosphate [Mizukami 1994]; ATP + 5-phospho-alpha-D-ribose 1-diphosphate -> 1-(5-phospho-alpha-D-ribosyl)-ATP + diphosphate [Zhang 2012]
Metals and ions in Corynebacterium glutamicum: Mg2+ [Zhang 2012]
Inhibitors (-) in Corynebacterium glutamicum: L-histidine (feed-back inhibition) [Mizukami 1994]; ADP (competitive to ATP) [Zhang 2012]; Ag+ [Zhang 2012]; AMP (competitive to ATP) [Zhang 2012]; Ca2+ (moderate inhibitory effect) [Zhang 2012]; Cu2+ [Zhang 2012]; EDTA (moderate inhibitory effect) [Zhang 2012]; Fe2+ [Zhang 2012]; Fe3+ [Zhang 2012]; Hg2+ (moderate inhibitory effect) [Zhang 2012]; L-histidine (noncompetitive, alkaline pH decreases the inhibitory effect) [Zhang 2012]; Mn2+ (moderate inhibitory effect) [Zhang 2012]; Zn2+ (moderate inhibitory effect) [Zhang 2012]; beta-(2-thiazolyl)-DL-alanine [Kulis-Horn 2015]; L-histidine [Kulis-Horn 2015]
Ki in Corynebacterium glutamicum: 0.11 mM for L-histidine (wild type protein, pH 8.5, temperature not specified in the publication) [Zhang 2012]; 0.24 mM for L-histidine (A270P mutant protein, pH 8.5, temperature not specified in the publication) [Zhang 2012]; 0.28 mM for L-histidine (N215K mutant protein, pH 8.5, temperature not specified in the publication) [Zhang 2012]; 0.52 mM for L-histidine (L231F/T235A mutant protein, pH 8.5, temperature not specified in the publication) [Zhang 2012]; 0.88 mM for ADP (wild type protein, pH 8.5, temperature not specified in the publication) [Zhang 2012]; 1.29 mM for AMP (wild type protein, pH 8.5, temperature not specified in the publication) [Zhang 2012]; 4.15 mM for L-histidine (N215K/L231F/T235A mutant protein, pH 8.5, temperature not specified in the publication) [Zhang 2012]; 0.0005 mM for L-histidine (wild type enzyme, at pH 8.5 and 30°C) [Kulis-Horn 2015]; 0.011 mM for L-histidine (mutant enzyme A270D, at pH 8.5 and 30°C) [Kulis-Horn 2015]; 0.022 mM for L-histidine (mutant enzyme S232Y, at pH 8.5 and 30°C) [Kulis-Horn 2015]; 0.044 mM for L-histidine (mutant enzyme S143F, at pH 8.5 and 30°C) [Kulis-Horn 2015]; 0.178 mM for L-histidine (mutant enzyme S232Y/A270D, at pH 8.5 and 30°C) [Kulis-Horn 2015]
KM in Corynebacterium glutamicum: 0.07 mM for 5-phospho-alpha-D-ribose 1-diphosphate (A270P mutant protein, pH 8.5, temperature not specified in the publication) [Zhang 2012]; 0.08 mM for 5-phospho-alpha-D-ribose 1-diphosphate (N215K mutant protein, pH 8.5, temperature not specified in the publication) [Zhang 2012]; 0.08 mM for 5-phospho-alpha-D-ribose 1-diphosphate (N215K/L231F/T235A mutant protein, pH 8.5, temperature not specified in the publication) [Zhang 2012]; 0.08 mM for 5-phospho-alpha-D-ribose 1-diphosphate (wild type protein, pH 8.5, temperature not specified in the publication) [Zhang 2012]; 0.09 mM for 5-phospho-alpha-D-ribose 1-diphosphate (L231F/T235A mutant protein, pH 8.5, temperature not specified in the publication) [Zhang 2012]; 0.22 mM for ATP (N215K mutant protein, pH 8.5, temperature not specified in the publication) [Zhang 2012]; 0.22 mM for ATP (wild type protein, pH 8.5, temperature not specified in the publication) [Zhang 2012]; 0.23 mM for ATP (N215K/L231F/T235A mutant protein, pH 8.5, temperature not specified in the publication) [Zhang 2012]; 0.24 mM for ATP (A270P mutant protein, pH 8.5, temperature not specified in the publication) [Zhang 2012]; 0.35 mM for ATP (L231F/T235A mutant protein, pH 8.5, temperature not specified in the publication) [Zhang 2012]
kcat in Corynebacterium glutamicum: 1.29 s-1 for 5-phospho-alpha-D-ribose 1-diphosphate (A270P mutant protein, pH 8.5, temperature not specified in the publication) [Zhang 2012]; 1.36 s-1 for 5-phospho-alpha-D-ribose 1-diphosphate (L231F/T235A mutant protein, pH 8.5, temperature not specified in the publication) [Zhang 2012]; 1.75 s-1 for 5-phospho-alpha-D-ribose 1-diphosphate (N215K/L231F/T235A mutant protein, pH 8.5, temperature not specified in the publication) [Zhang 2012]; 1.91 s-1 for 5-phospho-alpha-D-ribose 1-diphosphate (wild type protein, pH 8.5, temperature not specified in the publication) [Zhang 2012]; 2.22 s-1 for 5-phospho-alpha-D-ribose 1-diphosphate (N215K mutant protein, pH 8.5, temperature not specified in the publication) [Zhang 2012]
Specific activity in Corynebacterium glutamicum: data for genetically-modified Corynebacterium glutamicum [Mizukami 1994]; 0.39 µmol/min/mg (N215K/L231F/T235A/A270P mutant protein, pH 8.5, temperature not specified in the publication) [Zhang 2012]; 1.96 µmol/min/mg (A270P mutant protein, pH 8.5, temperature not specified in the publication) [Zhang 2012]; 2.01 µmol/min/mg (N215K mutant protein, pH 8.5, temperature not specified in the publication) [Zhang 2012]; 2.04 µmol/min/mg (L231F/T235A mutant protein, pH 8.5, temperature not specified in the publication) [Zhang 2012]; 2.1 µmol/min/mg (N215K/L231F/T235A mutant protein, pH 8.5, temperature not specified in the publication) [Zhang 2012]; 2.19 µmol/min/mg (wild type protein, pH 8.5, temperature not specified in the publication) [Zhang 2012]
Function in Corynebacterium glutamicum: metabolism (essential for histidine biosynthesis) [Zhang 2012]
Variants in Corynebacterium glutamicum: A270P (conserved residue) [Zhang 2012]; L231F/T235A (conserved residues) [Zhang 2012]; N215K (conserved residue) [Zhang 2012]; N215K/L231F/T235A (conserved residues, 37fold increase in Ki-value of histidine) [Zhang 2012]; N215K/L231F/T235A/A270P (conserved residues) [Zhang 2012]; A249T (the mutant is more resistant towards inhibition by L-histidine compared to the wild type enzyme) [Kulis-Horn 2015]; A270D (the mutant with reduced activity is more resistant towards inhibition by L-histidine compared to the wild type enzyme) [Kulis-Horn 2015]; D213N (the mutant is more resistant towards inhibition by L-histidine compared to the wild type enzyme) [Kulis-Horn 2015]; G230S (the mutant is more resistant towards inhibition by L-histidine compared to the wild type enzyme) [Kulis-Horn 2015]; deletion of the entire C-terminal regulatory domain in combination with the gain of function mutation S143F in the catalytic domain results in an enzyme variant that is still highly active even at L-histidine concentrations close to the solubility limit [Kulis-Horn 2015]; S143F (the mutant with reduced activity is more resistant towards inhibition by L-histidine compared to the wild type enzyme) [Kulis-Horn 2015]; S232Y (the mutant with increased activity is more resistant towards inhibition by L-histidine compared to the wild type enzyme) [Kulis-Horn 2015]; S232Y/A270D (the mutant with reduced activity is more resistant towards inhibition by L-histidine compared to the wild type enzyme) [Kulis-Horn 2015]; T228P (the mutant is more resistant towards inhibition by L-histidine compared to the wild type enzyme) [Kulis-Horn 2015]; T235M (the mutant is more resistant towards inhibition by L-histidine compared to the wild type enzyme) [Kulis-Horn 2015]
Subunits in Corynebacterium glutamicum: homodimer (2 * 32191, MALDI-TOF MS, gel filtration, theoretical molecular mass 31000) [Zhang 2012]; homohexamer (6 * 32191, MALDI-TOF MS, gel filtration, theoretical molecular mass 31000) [Zhang 2012]
Molecular weight in Corynebacterium glutamicum: 32191 Da (2 * 32191, MALDI-TOF MS, gel filtration, theoretical molecular mass 31000) [Zhang 2012]; 32191 Da (6 * 32191, MALDI-TOF MS, gel filtration, theoretical molecular mass 31000) [Zhang 2012]; 63000 Da (homodimer, gel filtration) [Zhang 2012]; 192000 Da (homohexamer, gel filtration) [Zhang 2012]
pH optimum in Corynebacterium glutamicum: 8.5 (assay at) [Mizukami 1994]; 10 [Zhang 2012]
pH range in Corynebacterium glutamicum: 7.5-13 (>40% relative activity, rapid loss of activity below pH 7.5) [Zhang 2012]
Temperature optimum in Corynebacterium glutamicum: 30 °C [Zhang 2012]
Temperature range in Corynebacterium glutamicum: 20-50 °C [Zhang 2012]
Cloning in Corynebacterium glutamicum: His-tagged protein expressed in Escherichia coli BL21(DE3) [Zhang 2012]; expressed in Escherichia coli ER2556 cells [Kulis-Horn 2015]
Purification in Corynebacterium glutamicum: immobilized metal ion affinity chromatography, gel filtration [Zhang 2012]
Names used in Corynebacterium glutamicum: ATP phosphoribosyltransferase [Zhang 2012]; ATP-phosphoribosyl transferase [Kulis-Horn 2015]; HisG [Kulis-Horn 2015]

Protein in Campylobacter jejuni: hisG (Q9PM78) [Mittelstaedt 2016]; hisG (Q5HSJ4) [Moggre 2017, Mittelstaedt 2018, Jiao 2019]
Natural substrates and products in Campylobacter jejuni: 1-(5-phospho-beta-D-ribosyl)-ATP + diphosphate <=> ATP + 5-phospho-alpha-D-ribose 1-diphosphate [Mittelstaedt 2016, Moggre 2017, Mittelstaedt 2018, Jiao 2019]; ATP + 5-phospho-alpha-D-ribose 1-diphosphate <=> 1-(5-phospho-beta-D-ribosyl)-ATP + diphosphate [Mittelstaedt 2016, Mittelstaedt 2018, Jiao 2019]
Metals and ions in Campylobacter jejuni: Mg2+ (essential) [Mittelstaedt 2016]; Mg2+ (required for activity) [Moggre 2017]; Mg2+ (10 mM used in assay conditions) [Mittelstaedt 2018]; Mg2+ (dependent on, 10 mM used in assay conditions) [Jiao 2019]
Inhibitors (-) in Campylobacter jejuni: AMP (competitive inhibition) [Mittelstaedt 2016, Mittelstaedt 2018]; L-histidine (allosterical inhibition) [Mittelstaedt 2016, Mittelstaedt 2018]; AMP [Moggre 2017]; L-histidine [Moggre 2017]; 1-(5-phospho-beta-D-ribosyl)-ATP (product inhibition) [Mittelstaedt 2018]; AMP (about 10% inhibition at 0.25 mM) [Jiao 2019]; L-histidine (complete inhibition at 1 mM, about 10% inhibition at 0.25 mM) [Jiao 2019]
Ki in Campylobacter jejuni: 0.04 mM for L-histidine (with respect to 5-phospho-alpha-D-ribose 1-diphosphate, at pH 8.5 and 25°C) [Mittelstaedt 2016]; 0.044 mM for L-histidine (with respect to ATP, at pH 8.5 and 25°C) [Mittelstaedt 2016]; 0.356 mM for AMP (with respect to ATP, at pH 8.5 and 25°C) [Mittelstaedt 2016]; 0.382 mM for AMP (with respect to 5-phospho-alpha-D-ribose 1-diphosphate, at pH 8.5 and 25°C) [Mittelstaedt 2016]
IC50 in Campylobacter jejuni: 0.0068 mM for 1-(5-phospho-beta-D-ribosyl)-ATP (truncated long-form enzyme devoid of its regulatory domain, at pH 8.5 and 25°C) [Mittelstaedt 2018]; 0.04 mM for 1-(5-phospho-beta-D-ribosyl)-ATP (wild type long-form enzyme, at pH 8.5 and 25°C) [Mittelstaedt 2018]; 0.044 mM for L-histidine (wild type long-form enzyme, at pH 8.5 and 25°C) [Mittelstaedt 2018]; 0.42 mM for AMP (truncated long-form enzyme devoid of its regulatory domain, at pH 8.5 and 25°C) [Mittelstaedt 2018]; 2.1 mM for AMP (wild type long-form enzyme, at pH 8.5 and 25°C) [Mittelstaedt 2018]
KM in Campylobacter jejuni: 0.015 mM for 5-phospho-alpha-D-ribose 1-diphosphate (at pH 8.5 and 25°C) [Mittelstaedt 2016]; 0.097 mM for ATP (at pH 8.5 and 25°C) [Mittelstaedt 2016]; 0.015 mM for 5-phospho-alpha-D-ribose 1-diphosphate (wild type long-form enzyme, at pH 8.5 and 25°C) [Mittelstaedt 2018]; 0.028 mM for 5-phospho-alpha-D-ribose 1-diphosphate (truncated long-form enzyme devoid of its regulatory domain, at pH 8.5 and 25°C) [Mittelstaedt 2018]; 0.097 mM for ATP (wild type long-form enzyme, at pH 8.5 and 25°C) [Mittelstaedt 2018]; 0.117 mM for ATP (truncated long-form enzyme devoid of its regulatory domain, at pH 8.5 and 25°C) [Mittelstaedt 2018]
kcat in Campylobacter jejuni: 1.8 s-1 for 5-phospho-alpha-D-ribose 1-diphosphate (at pH 8.5 and 25°C) [Mittelstaedt 2016]; 0.024 s-1 for ATP (truncated long-form enzyme devoid of its regulatory domain, at pH 8.5 and 25°C) [Mittelstaedt 2018]; 0.024 s-1 for 5-phospho-alpha-D-ribose 1-diphosphate (truncated long-form enzyme devoid of its regulatory domain, at pH 8.5 and 25°C) [Mittelstaedt 2018]; 1.8 s-1 for ATP (wild type long-form enzyme, at pH 8.5 and 25°C) [Mittelstaedt 2018]; 1.8 s-1 for 5-phospho-alpha-D-ribose 1-diphosphate (wild type long-form enzyme, at pH 8.5 and 25°C) [Mittelstaedt 2018]
kcat/KM in Campylobacter jejuni: 19 mM-1 s-1 for ATP (at pH 8.5 and 25°C) [Mittelstaedt 2016]; 120 mM-1 s-1 for 5-phospho-alpha-D-ribose 1-diphosphate (at pH 8.5 and 25°C) [Mittelstaedt 2016]; 0.21 mM-1 s-1 for ATP (truncated long-form enzyme devoid of its regulatory domain, at pH 8.5 and 25°C) [Mittelstaedt 2018]; 0.86 mM-1 s-1 for 5-phospho-alpha-D-ribose 1-diphosphate (truncated long-form enzyme devoid of its regulatory domain, at pH 8.5 and 25°C) [Mittelstaedt 2018]; 19 mM-1 s-1 for ATP (wild type long-form enzyme, at pH 8.5 and 25°C) [Mittelstaedt 2018]; 120 mM-1 s-1 for 5-phospho-alpha-D-ribose 1-diphosphate (wild type long-form enzyme , at pH 8.5 and 25°C) [Mittelstaedt 2018]
Variants in Campylobacter jejuni: R216A (the mutant shows more than 50% inhibition at 0.25 mM AMP and complete loss of response to histidine while retaining its histidine-binding ability) [Jiao 2019]; R216Q (the mutant shows about 50% inhibition at 0.25 mM AMP, about 20% inhibition at 0.025 mM L-histidine, and about 45% inhibition at 0.25 mM ATP plus 0.025 mM L-histidine) [Jiao 2019]
Subunits in Campylobacter jejuni: hexamer [Mittelstaedt 2016]; homohexamer or heterooctamer (the long-form enzyme is a homohexamer with each chain comprised of the catalytic core, and a covalent C-terminal regulatory domain containing the allosteric binding site for histidine. The short-form is a hetero-octamer containing two catalytic dimers that associate with a second discrete domain (denoted HisZ) for allosteric regulation by the binding of histidine) [Moggre 2017]; homohexamer (long enzyme form) [Mittelstaedt 2018]
Molecular weight in Campylobacter jejuni: 184000 Da (gel filtration) [Mittelstaedt 2016]; 188000 Da (SEC-coupled static light scattering) [Mittelstaedt 2016]; 202000 Da (calculated from amino acid sequence) [Mittelstaedt 2016]; 25308 Da (truncated long-form enzyme devoid of its regulatory domain, calculated from amino acid sequence) [Mittelstaedt 2018]
Thermal stability in Campylobacter jejuni: 52.5 °C (melting temperature of the truncated long-form enzyme devoid of its regulatory domain) [Mittelstaedt 2018]; 60.7 °C (melting temperature of the wild type long-form enzyme) [Mittelstaedt 2018]
Crystal structure in Campylobacter jejuni: in complex with ATP, L-histidine, or L-histidine/AMP, hanging drop vapor diffusion method, using 0.1M sodium acetate, 0.1 M MgCl2, 13-15% (w/v) PEG 4000, pH 5.5 (ATP), or 0.1 M BTP, 0.2 M KSCN, 13-14% (w/v) PEG 3350, pH 6.5 (His), or 0.1 M Tris, 0.1 M MgCl2, 13-15% (w/v) PEG 4000, pH 7.5 (L-His/AMP) [Mittelstaedt 2016]; truncated long-form enzyme devoid of its regulatory domain as apoenzyme and in complex with ATP, 5-phospho-alpha-D-ribose 1-diphosphate or 1-(5-phospho-beta-D-ribosyl)-ATP, hanging drop vapor diffusion method, using 1 M sodium acetate, 10 mM ZnCl2, and 7-10% (w/v) PEG 6000 (pH 5.0) [Mittelstaedt 2018]
Cloning in Campylobacter jejuni: expressed in Escherichia coli BL21(DE3) cells [Mittelstaedt 2016, Mittelstaedt 2018, Jiao 2019]
Purification in Campylobacter jejuni: HiTrap Talon column chromatography and Superdex 200 gel filtration [Mittelstaedt 2016]; metal affinity column chromatography [Moggre 2017]; HiTrap Talon resin column chromatography, GST-affinity column chromatography and Superdex S200 gel filtration [Mittelstaedt 2018]
Names used in Campylobacter jejuni: adenosine triphosphate phosphoribosyltransferase [Mittelstaedt 2016, Moggre 2017, Mittelstaedt 2018]; ATP-PRT [Mittelstaedt 2016, Moggre 2017, Mittelstaedt 2018, Jiao 2019]; HisGL [Mittelstaedt 2016]; ATP-phosphoribosyltransferase [Mittelstaedt 2018, Jiao 2019]

Protein in Salmonella enterica subsp. enterica serovar Typhimurium: studied in [Martin 1963, Ames 1961, Voll 1967, Morton 1977a, Parsons 1974, Kleeman 1976]; LT2 strain TA2165 [Morton 1977b, Morton 1976]
Reaction and mechanism in Salmonella enterica subsp. enterica serovar Typhimurium: 1-(5-phospho-beta-D-ribosyl)-ATP + diphosphate = ATP + 5-phospho-alpha-D-ribose 1-diphosphate (sequential kinetic mechanism in biosynthetic direction, ordered bi-bi mechanism with ATP binding first to free enzyme and phosphoribosyl-ATP dissociating last from enzyme-product complexes) [Ames 1961, Morton 1976, Kleeman 1976]
Natural substrates and products in Salmonella enterica subsp. enterica serovar Typhimurium: ATP + 5-phospho-alpha-D-ribose 1-diphosphate -> diphosphate + N-1-(5'-phosphoribosyl)-ATP (first step in histidine biosynthesis) [Martin 1963, Ames 1961, Voll 1967, Morton 1977a, Morton 1977b, Parsons 1974, Morton 1976, Kleeman 1976]
Substrates and products in Salmonella enterica subsp. enterica serovar Typhimurium: ATP + 5-phospho-alpha-D-ribose 1-diphosphate -> 1-(5-phospho-D-ribosyl)-ATP + diphosphate [Martin 1963, Voll 1967, Parsons 1974]; ATP + 5-phospho-alpha-D-ribose 1-diphosphate <=> 1-(5-phospho-D-ribosyl)-ATP + diphosphate [Ames 1961, Morton 1977a, Morton 1977b, Morton 1976, Kleeman 1976]; not: ribose 5-phosphate, AMP, ADP, UTP, CTP, GTP [Ames 1961, Morton 1976, Kleeman 1976]
Metals and ions in Salmonella enterica subsp. enterica serovar Typhimurium: Mg2+ (magnesium could have an effect on the conformation of the enzyme and its activity which would be independent of the state of substrate complexation) [Morton 1976]; maximal activity is achieved when the concentration of free magnesium reaches about 2 mM, concentrations higher than 5 mM lead to inhibition perhaps due to the formation of MgATP2- complex [Morton 1976]
Activators (+) in Salmonella enterica subsp. enterica serovar Typhimurium: other salts like ammonium sulfate or ammonium chloride show the same effect as KCl [Voll 1967]; potassium chloride (stimulates ATP-PRT activity in crude extracts, adding KCl to a final concentration of 0.13 M in reaction mixture increases the reaction rate by about 40%) [Voll 1967]
Inhibitors (-) in Salmonella enterica subsp. enterica serovar Typhimurium: 2-methyl-L-histidine [Martin 1963]; 2-thiazol-DL-alanine [Martin 1963]; adenine (competitive to ATP and 5-phospho-alpha-D-ribose 1-diphosphate) [Martin 1963]; ADP (competitive to ATP, in the presence of histidine inhibition by AMP and ADP becomes positively cooperative and much more potent) [Martin 1963, Morton 1977b]; Ag+ [Martin 1963]; AMP (competitive inhibitor to 5-phospho-alpha-D-ribose 1-diphosphate, in the presence of histidine inhibition by AMP and ADP becomes positively cooperative and much more potent) [Martin 1963, Morton 1977b]; Cd2+ [Martin 1963]; Co2+ [Martin 1963]; Cu2+ [Martin 1963]; Hg2+ [Martin 1963]; L-histidine (feed-back inhibition; reversed by Hg2+, p-hydroxymercuribenzoate, methylmercuric bromide, Ni2+; the L-configuration is essential, substitution of alpha-amino group appreciably reduces inhibition, non competitive inhibitor with respect to both substrates) [Martin 1963]; Methylmercuric bromide [Martin 1963]; N-ethylmaleimide [Martin 1963]; Ni2+ [Martin 1963]; p-hydroxymercuribenzoate [Martin 1963]; Zn2+ [Martin 1963]; L-histidine (feed-back inhibition) [Ames 1961, Voll 1967, Morton 1977a, Morton 1977b, Parsons 1974, Morton 1976]; Guanosine 5'-diphosphate-3'-diphosphate (in presence of partially inhibiting concentrations of histidine guanosine 5'-diphosphate-3'-diphosphate becomes a potent inhibitor of the residual activity of ATP phosphoribosyltransferase, no inhibition in absence of histidine, inhibition is slowly reversible) [Morton 1977a]; 1-(5-phospho-alpha-D-ribosyl)-ATP (product inhibition, competitive to both substrates) [Morton 1976]; diphosphate (non competitive to both substrates) [Morton 1976]; 5-phospho-alpha-D-ribose 1-diphosphate (noncompetitive inhibitor with respect to both substrates in the reaction producing ATP and 5-phospho-alpha-D-ribose 1-diphosphate) [Kleeman 1976]; beta,gamma-methylene-ATP (competitive with respect to N-1-(5-phosphoribosyl)-ATP, noncompetitive with respect to diphosphate; inhibitor of the reaction producing ATP and 5-phospho-alpha-D-ribose 1-diphosphate) [Kleeman 1976]; L-histidine (feed-back inhibition; inhibits reverse reaction cooperatively and completely) [Kleeman 1976]
KM in Salmonella enterica subsp. enterica serovar Typhimurium: 0.067 mM for 5-phospho-alpha-D-ribose 1-diphosphate [Martin 1963]; 0.2 mM for ATP [Martin 1963]
Specific activity in Salmonella enterica subsp. enterica serovar Typhimurium: description of assay method [Martin 1963, Parsons 1974]
Subunits in Salmonella enterica subsp. enterica serovar Typhimurium: hexamer (6 * 36000, viscometric methods, equilibrium centrifugation with meniscus depletion method after dialysis against 5.0 M guanidine-HCl and 0.143 M 2-mercaptoethanol) [Voll 1967]; hexamer (6 * 33000, SDS-disc gel electrophoresis) [Parsons 1974]
Molecular weight in Salmonella enterica subsp. enterica serovar Typhimurium: 36000 Da (6 * 36000, viscometric methods, equilibrium centrifugation with meniscus depletion method after dialysis against 5.0 M guanidine-HCl and 0.143 M 2-mercaptoethanol) [Voll 1967]; 210000-221000 Da (sedimentation, equilibrium centrifugation with meniscus depletion method) [Voll 1967]; 33000 Da (6 * 33000, SDS-disc gel electrophoresis) [Parsons 1974]; 216000 Da (ultracentrifugation analysis) [Parsons 1974]
pH optimum in Salmonella enterica subsp. enterica serovar Typhimurium: 8.5 (assay at) [Martin 1963, Ames 1961, Voll 1967, Morton 1977a, Morton 1977b]; 7.5 (assay at) [Morton 1976, Kleeman 1976]
Temperature optimum in Salmonella enterica subsp. enterica serovar Typhimurium: 25 °C (assay at) [Ames 1961, Morton 1977a, Morton 1977b, Morton 1976, Kleeman 1976]; 28 °C (assay at) [Voll 1967]
pH stability in Salmonella enterica subsp. enterica serovar Typhimurium: overview: stability at various pH-values [Parsons 1974]
Thermal stability in Salmonella enterica subsp. enterica serovar Typhimurium: 45 °C (very sensitive to heat inactivation, 0.4 mM histidine stabilizes the enzyme to inactivation by heat) [Martin 1963]
Stability in Salmonella enterica subsp. enterica serovar Typhimurium: L-histidine, 0.4 mM, stabilizes against heat inactivation, 0.04 mM does not stabilize against heat inactivation, at 1.33 mM and higher heat inactivation is greater than the control [Martin 1963]; NaCl and 2-mercaptoethanol stabilize the very labile enzyme [Voll 1967]; overview, stability of the enzyme at various pH-values, salt concentrations and histidine concentrations [Parsons 1974]; slight stabilization by 10 mM MgCl2 or CaCl2 by 1 mM MnCl2 and by 1 mM histidine at pH-values above 7 [Parsons 1974]

References:
[Martin 1963] Martin, R.G. The first enzyme in histidine biosynthesis: the nature of feedback inhibition by histidine (1963), J. Biol. Chem., 238, 257-268.
[Ames 1961] Ames, B.N.; Martin, R.G.; Garry, B.J. The first step in histidine biosynthesis (1961), J. Biol. Chem., 236, 2019-2026.
[Voll 1967] Voll, M.J.; Appella, E.; Martin, R.G. Purification and composition studies of phosphoribosyladenosine triphosphate:pyrophosphate phosphoribosyltransferase, the first enzyme of histidine biosynthesis (1967), J. Biol. Chem., 242, 1760-1767.
[Morton 1977a] Morton, D.P.; Parsons, S.M. Synergistic inhibition of ATP phosphoribosyltransferase by guanosine tetraphosphate and histidine (1977), Biochem. Biophys. Res. Commun., 74, 172-177.
[Morton 1977b] Morton, D.P.; Parsons, S.M. Inhibition of ATP phosphoribosyltransferase by AMP and ADP in the absence and presence of histidine (1977), Arch. Biochem. Biophys., 181, 643-648.
[Parsons 1974] Parsons, S.M.; Koshland, D.E. A rapid isolation of phosphoribosyladenosine triphosphate synthetase and comparison to native enzyme (1974), J. Biol. Chem., 249, 4104-4109.
[Morton 1976] Morton, D.P.; Parsons, S.M. Biosynthetic direction substrate kinetics and product inhibition studies on the first enzyme of histidine biosynthesis, adenosine triphosphate phosphoribosyltransferase (1976), Arch. Biochem. Biophys., 175, 677-686.
[Kleeman 1976] Kleeman, J.E.; Parsons, S.M. Reverse direction substrate kinetics and inhibition studies on the first enzyme of histidine biosynthesis, adenosine triphosphate phosphoribosyltransferase (1976), Arch. Biochem. Biophys., 175, 687-693.
[Mizukami 1994] Mizukami, T.; Hamu, A.; Ideka, M.; Oka, T.; Katsumata, R. Cloning of the ATP phosphoribosyl transferase gene of Corynebacterium glutamicum and application of the gene to L-histidine production (1994), Biosci. Biotechnol. Biochem., 58, 635-638.
[Zhang 2012] Zhang, Y.; Shang, X.; Deng, A.; Chai, X.; Lai, S.; Zhang, G.; Wen, T. Genetic and biochemical characterization of Corynebacterium glutamicum ATP phosphoribosyltransferase and its three mutants resistant to feedback inhibition by histidine (2012), Biochimie, 94, 829-838.
[Kulis-Horn 2015] Kulis-Horn, R.K.; Persicke, M.; Kalinowski, J. Corynebacterium glutamicum ATP-phosphoribosyl transferases suitable for L-histidine production - Strategies for the elimination of feedback inhibition (2015), J. Biotechnol., 206, 26-37.
[Mittelstaedt 2016] Mittelstaedt, G.; Moggre, G.J.; Panjikar, S.; Nazmi, A.R.; Parker, E.J. Campylobacter jejuni adenosine triphosphate phosphoribosyltransferase is an active hexamer which is allosterically controlled by the twisting of a regulatory tail (2016), Protein Sci., 25, 1492-1506.
[Alphey 2018] Alphey, M.; Fisher, G.; Ge, Y.; Gould, E.; Machado, T.; Liu, H.; Florence, G.; Naismith, J.; Da Silva, R. Catalytic and anticatalytic snapshots of a short-form ATP phosphoribosyltransferase (2018), ACS Catal., 8, 5601-5610 .
[Moggre 2017] Moggre, G.J.; Poulin, M.B.; Tyler, P.C.; Schramm, V.L.; Parker, E.J. Transition state analysis of adenosine triphosphate phosphoribosyltransferase (2017), ACS Chem. Biol., 12, 2662-2670 .
[Mittelstaedt 2018] Mittelstaedt, G.; Jiao, W.; Livingstone, E.K.; Moggre, G.J.; Nazmi, A.R.; Parker, E.J. A dimeric catalytic core relates the short and long forms of ATP-phosphoribosyltransferase (2018), Biochem. J., 475, 247-260 .
[Stroek 2017] Stroek, R.; Ge, Y.; Talbot, P.D.; Glok, M.K.; Bernas, K.E.; Thomson, C.M.; Gould, E.R.; Alphey, M.S.; Liu, H.; Florence, G.J.; Naismith, J.H.; da Silva, R.G. Kinetics and structure of a cold-adapted hetero-octameric ATP phosphoribosyltransferase (2017), Biochemistry, 56, 793-803 .
[Fisher 2018] Fisher, G.; Thomson, C.M.; Stroek, R.; Czekster, C.M.; Hirschi, J.S.; da Silva, R.G. Allosteric activation shifts the rate-limiting step in a short-form ATP phosphoribosyltransferase (2018), Biochemistry, 57, 4357-4367 .
[Jiao 2019] Jiao, W.; Mittelstaedt, G.; Moggre, G.J.; Parker, E.J. Hinge twists and population shifts deliver regulated catalysis for ATP-PRT in histidine biosynthesis (2019), Biophys. J., 116, 1887-1897 .
[Fisher 2022] Fisher, G.; Corbella, M.; Alphey, M.S.; Nicholson, J.; Read, B.J.; Kamerlin, S.C.L.; da Silva, R.G. Allosteric rescue of catalytically impaired ATP phosphoribosyltransferase variants links protein dynamics to active-site electrostatic preorganisation (2022), Nat. Commun., 13, 7607.